Pathway: L-valine biosynthesis
Organism: Xanthomonas oryzae pv. oryzae (strain KACC10331 / KXO85)

Class: Amino-acid biosynthesis

Sub-pathway: L-valine from pyruvate
Step 2 of 4: Ketol-acid reductoisomerase (NADP(+)), gene ilvC (XOO0946), UniProt Q5H4C1, EC 1.1.1.86
  (2R)-2,3-dihydroxy-3-methylbutanoate + NADP(+) = (2S)-2-acetolactate + NADPH + H(+) [RHEA:22068]
  (2R,3R)-2,3-dihydroxy-3-methylpentanoate + NADP(+) = (S)-2-ethyl-2-hydroxy-3-oxobutanoate + NADPH + H(+) [RHEA:13493]
  Cofactors: Mg(2+)
  Function: Involved in the biosynthesis of branched-chain amino acids (BCAA). Catalyzes an alkyl-migration followed by a ketol-acid reduction of (S)-2-acetolactate (S2AL) to yield (R)-2,3-dihydroxy-isovalerate. In the isomerase reaction, S2AL is rearranged via a Mg-dependent methyl migration to produce 3-hydroxy-3-methyl-2-ketobutyrate (HMKB). In the reductase reaction, this 2-ketoacid undergoes a metal-dependent reduction by NADPH to yield (R)-2,3-dihydroxy-isovalerate.
  Evidence for the pathway: by sequence model
Step 3 of 4: Dihydroxy-acid dehydratase, gene ilvD (XOO4231), UniProt Q5GUY8, EC 4.2.1.9
  (2R)-2,3-dihydroxy-3-methylbutanoate => 3-methyl-2-oxobutanoate + H2O [RHEA:24809]
  (2R,3R)-2,3-dihydroxy-3-methylpentanoate => (S)-3-methyl-2-oxopentanoate + H2O [RHEA:27694]
  Cofactors: [2Fe-2S] cluster, Mg(2+)
  Function: Functions in the biosynthesis of branched-chain amino acids. Catalyzes the dehydration of (2R,3R)-2,3-dihydroxy-3-methylpentanoate (2,3-dihydroxy-3-methylvalerate) into 2-oxo-3-methylpentanoate (2-oxo-3-methylvalerate) and of (2R)-2,3-dihydroxy-3-methylbutanoate (2,3-dihydroxyisovalerate) into 2-oxo-3-methylbutanoate (2-oxoisovalerate), the penultimate precursor to L-isoleucine and L-valine, respectively.
  Evidence for the pathway: by sequence model
